Signaling without Wnt (Canonical) ( Canonical Wnt signaling pathway Diagram )

Organism: Homo sapiens
Source: INOH (Pathway Commons 12) MI0018551

Sub-pathways:
- Beta catenin degradation signaling (Canonical) ( Canonical Wnt signaling pathway Diagram )

References, PMID: 15473860

Steps in order:

Step 1: Binding
Equation: TCF + Groucho => Groucho:TCF
Takes place in: nucleus
Where:
  TCF: family of Homo sapiens TCF7, LEF1, TCF7L2, TCF7L1; Caenorhabditis elegans pop-1; Drosophila melanogaster pan; Xenopus laevis tcf7l1.L
  Groucho: family of Homo sapiens TLE4, TLE3, TLE2, TLE1; Caenorhabditis elegans unc-37; Xenopus laevis tle4.S
  Groucho:TCF = complex of TCF, Groucho
References, PMID: 9783586, 15473860
Leads to: step 2

Step 2: Binding
Equation: Wnt target gene {form 1} + Groucho:TCF => Groucho:TCF and DNA
Takes place in: nucleus
Where:
  Wnt target gene {form 1} = complex of coding region of Wnt target gene (IMR_0100839), regulatory region of Wnt target gene (IGS_0000036)
  Groucho:TCF and DNA = complex of Wnt target gene {form 1}, Groucho:TCF
References, PMID: 15473860

Members (sub-pathways included) (18): APC, AXIN1, AXIN2, BTRC, CTNNB1, CUL1, GSK3B, IGS_0000036, IMR_0100839, LEF1, SKP1, TCF7, TCF7L1, TCF7L2, TLE1, TLE2, TLE3, TLE4
Xenopus laevis genes: apc.L, axin1.L, ctnnb1.L, tcf7l1.L, tle4.S
Drosophila melanogaster genes: Apc, Axn, Cul1, Roc1a, SkpA, arm, pan, slmb
Caenorhabditis elegans genes: apr-1, pop-1, unc-37, wrm-1